ABCA7: innate immunity interactions
Curated in InnateDB. Organism: Homo sapiens.

- PBX1 interacts with ABCA7 (physical association; ABCA7 dna). chromatin immunoprecipitation assay, epithelial cell, ovary adenocarcinoma cell line, PMID 27590741